Reactions and enzymes of one metabolic pathway
- glucose-1-phosphate thymidylyltransferase (EC 2.7.7.24) [Escherichia coli K-12 rfbA, rffH; Bacillus subtilis subsp. subtilis str. 168 rmlA]; UTP-monosaccharide-1-phosphate uridylyltransferase (EC 2.7.7.64) [Arabidopsis thaliana USP]; UTP-glucose-1-phosphate uridylyltransferase (EC 2.7.7.9) [Homo sapiens UGP2; Mus musculus Ugp2; Saccharomyces cerevisiae S288C UGP1, YHL012W; Escherichia coli K-12 galF, galU; Arabidopsis thaliana GLCNAC1PUT2, UGP1, UGP2, UGP3; Bacillus subtilis subsp. subtilis str. 168 gtaB, yngB, ytdA]: dTTP + alpha-D-glucose 1-phosphate = diphosphate + dTDP-alpha-D-glucose
   note: natural substrates
   ids: KEGG R02328; MetaCyc DTDPGLUCOSEPP-RXN; SABIO-RK 2281,8935; BRENDA BR47871,BS426212
- dTDP-3,4-didehydro-2,6-dideoxy-alpha-D-glucose 3-reductase (EC 1.1.1.384): dTDP-4-dehydro-2,6-dideoxy-alpha-D-glucose + NADP+ = dTDP-3,4-didehydro-2,6-dideoxy-alpha-D-glucose + NADPH + H+
   note: natural substrates
   ids: KEGG R05526; MetaCyc RXN-16262; BRENDA BR51206
- dTDP-4-dehydro-6-deoxy-alpha-D-glucopyranose 2,3-dehydratase (EC 4.2.1.159); no enzyme assigned: dTDP-4-dehydro-6-deoxy-alpha-D-glucopyranose = dTDP-2,6-dideoxy-D-glycero-hex-2-enos-4-ulose + H2O
   note: natural substrates
   ids: KEGG R06428; MetaCyc RXN-12404; BRENDA BR51536
-  (EC 1.1.1): dTDP-alpha-D-olivose + NADP+ = dTDP-4-dehydro-2,6-dideoxy-alpha-D-threo-hexopyranose + NADPH + H+
   note: natural substrates
   ids: MetaCyc RXN-12921
-  (EC 1.1.1): dTDP-alpha-D-oliose + NADP+ = dTDP-4-dehydro-2,6-dideoxy-alpha-D-threo-hexopyranose + NADPH + H+
   note: natural substrates
   ids: MetaCyc RXN-12930
-  (EC 2.1.1): S-adenosyl-L-methionine + dTDP-4-dehydro-2,6-dideoxy-alpha-D-threo-hexopyranose = S-adenosyl-L-homocysteine + dTDP-4-dehydro-3-C-methyl-2,6-dideoxy-alpha-D-glucose + H+
   note: The enzyme is involved in the biosynthesis of the antibiotic |FRAME: CPD-13955| in |FRAME: TAX-41951| |CITS: [21960454]|.; natural substrates
   ids: MetaCyc RXN-12931
-  (EC 1.1.1): dTDP-alpha-D-mycarose + NADP+ = dTDP-4-dehydro-3-C-methyl-2,6-dideoxy-alpha-D-glucose + NADPH + H+
   note: natural substrates
   ids: MetaCyc RXN-12932
- dTDP-glucose 4,6-dehydratase (EC 4.2.1.46) [Escherichia coli K-12 rfbB, rffG; Bacillus subtilis subsp. subtilis str. 168 rfbB]; UDP-glucose 4,6-dehydratase (EC 4.2.1.76) [Homo sapiens TGDS; Mus musculus Tgds; Arabidopsis thaliana RHM1, RHM2, RHM3]: dTDP-alpha-D-glucose = dTDP-4-dehydro-6-deoxy-alpha-D-glucose + H2O
   note: natural substrates
   ids: KEGG R06513; MetaCyc DTDPGLUCDEHYDRAT-RXN; SABIO-RK 2648,8948; BRENDA BR425
-  (EC SPONTANEOUS); dTDP-4-dehydro-6-deoxy-alpha-D-glucopyranose 2,3-dehydratase (EC 4.2.1.159): dTDP-2,6-dideoxy-D-glycero-hex-2-enos-4-ulose = dTDP-3,4-didehydro-2,6-dideoxy-alpha-D-glucose
   note: natural substrates
   ids: MetaCyc RXN-12943; BRENDA BR51537
Gene names in square brackets are Swiss-Prot proteins with that EC number.

Pathway: dTDP-alpha-D-olivose, dTDP-alpha-D-oliose and dTDP-alpha-D-mycarose biosynthesis (MetaCyc pathway; reactions matched in BKMS-react)